Organism: Caulobacterales
Source: RegPrecise 3
Regulator type: RNA regulatory element
Genomes: Caulobacter crescentus CB15 (5 genes); Caulobacter sp. K31 (7 genes); Phenylobacterium zucineum HLK1 (4 genes); Caulobacter segnis ATCC 21756 (4 genes)

Regulated gene orthologs, most conserved first:
- gcvT (Aminomethyltransferase (glycine cleavage system T protein) (EC 2.1.2.10)): 4 of 4 genomes (CC3355, Caul_4387, PHZ_c0592, Cseg_0335)
- gcvH (Glycine cleavage system H protein): 4 of 4 genomes (CC3354, Caul_4386, PHZ_c0591, Cseg_0336)
- gcvP1 (Glycine dehydrogenase [decarboxylating] (glycine cleavage system P1 protein) (EC 1.4.4.2)): 4 of 4 genomes (CC3353, Caul_4384, PHZ_c0590, Cseg_0337)
- gcvP2 (Glycine dehydrogenase [decarboxylating] (glycine cleavage system P2 protein) (EC 1.4.4.2)): 4 of 4 genomes (CC3352, Caul_4383, PHZ_c0589, Cseg_0338)
- omp (TonB-dependent receptor): 2 of 4 genomes (CC3436, Caul_2543)
- COG2355 (Dipeptidase): 1 of 4 genomes (Caul_2542)

Regulog: Glycine - Caulobacterales
Biological process: Glycine metabolism
Effector: Glycine
Regulator family: RF00504
